Pyridoxine 5'-phosphate biosynthesis in Paracoccus denitrificans (strain Pd 1222)

Class: Cofactor biosynthesis

Sub-pathway: pyridoxine 5'-phosphate from D-erythrose 4-phosphate
Step 4 of 5: 4-hydroxythreonine-4-phosphate dehydrogenase, gene pdxA (Pden_0898), UniProt A1B0G5, EC 1.1.1.262
  4-(phosphooxy)-L-threonine + NAD(+) = 3-amino-2-oxopropyl phosphate + CO2 + NADH [RHEA:32275]
  Cofactors: Zn(2+), Mg(2+), Co(2+)
  Location: Cytoplasm
  Function: Catalyzes the NAD(P)-dependent oxidation of 4-(phosphooxy)-L-threonine (HTP) into 2-amino-3-oxo-4-(phosphooxy)butyric acid which spontaneously decarboxylates to form 3-amino-2-oxopropyl phosphate (AHAP).
  Evidence for the pathway: by sequence model
